Pathway: IMP biosynthesis via de novo pathway
Organism: Candida glabrata (strain ATCC 2001 / BCRC 20586 / JCM 3761 / NBRC 0622 / NRRL Y-65 / CBS 138) (Yeast) (Nakaseomyces glabratus)

Class: Purine metabolism

Sub-pathway: 5-amino-1-(5-phospho-D-ribosyl)imidazole-4-carboxylate from 5-amino-1-(5-phospho-D-ribosyl)imidazole (carboxylase route)
Step 1 of 1: Phosphoribosylaminoimidazole carboxylase, gene ADE2 (CAGL0K10340g), UniProt O74197, EC 4.1.1.21
  5-amino-1-(5-phospho-D-ribosyl)imidazole-4-carboxylate + H(+) = 5-amino-1-(5-phospho-beta-D-ribosyl)imidazole + CO2 [RHEA:10792] PMID:9602176
